Pathway figure: Translation Initiation Machinery as a Tumor Selective Target for Radiosensitization
Paper: Translation Initiation Machinery as a Tumor Selective Target for Radiosensitization. Stacey L. Lehman, et al. Int J Mol Sci. 2021 Oct;22(19):10664. PMC8508945, F2
Possible Homo sapiens genes, matched automatically to the figure's text: PTEN, EIF4E, TSC2, TSC1

Caption: Overview of mTORC signaling and pathway inhibitors. mTORC1 is a funnel factor that receives inputs from numerous signaling pathways, including PI3K, Wnt, Ras, p53, and TNFα. mTORC1 transmits these signals to eIF4F through phosphorylation of 4E-BPs. Pathway inhibitors discussed in the text are indicated.
